Ortholog: O18-antigen biosynthesis rhamnosyltransferase
KEGG ortholog K24906
Symbol: wekT

Pathways
  O-Antigen repeat unit biosynthesis (map00542)
